ST8SIA4 (Homo sapiens): relations recorded in Comparative Toxicogenomics Database
Pathway Commons computed the links between genes from records about chemicals. Many just mean that two genes share a chemical or a treatment in the cited papers.

ST8SIA4 has its expression controlled by NOG [PMID 27188386].
ST8SIA4 has its state changed by AQP7 [PMID 11972053, 32406909]; AQP9 [PMID 11972053, 19341753, 32406909]; AS3MT [PMID 28537708, 32406909]; CTSL [PMID 23968587, 32406909]; GSTO1 [PMID 16930657, 32406909]; PNP [PMID 12928150, 19248796, 32406909]; SLCO1B1 [PMID 16479312, 32406909].
ST8SIA4 is affected by 17beta-estradiol [PMID 19619570, 25321415, 31614463]; 2,2',4,4'-Tetrabromodiphenyl ether [PMID 19095052]; 2,3,7,8-tetrachlorodibenzodioxine [PMID 19619570]; Arsenic Trioxide [PMID 26705709]; Copper [PMID 20971185]; Enterolactone [PMID 19167446]; N(alpha)-methyl-L-tryptophan [PMID 31054353]; N-methyl-4-phenylpyridinium [PMID 24810058]; Resveratrol [PMID 19167446, 23557933]; Silver [PMID 26551752]; acrylamide [PMID 32763439]; afimoxifene [PMID 21233418]; aflatoxin B1 [PMID 27153756]; all-trans-retinoic acid [PMID 21934132, 33167477]; arsenite(3-) [PMID 23974009, 32406909]; benzo[a]pyrene [PMID 27901495]; butanal [PMID 26079696]; cadmium atom [PMID 21120746]; coumestrol [PMID 19167446]; crocidolite asbestos [PMID 18687144]; cyclosporin A [PMID 20106945]; dorsomorphin [PMID 27188386]; estrogen [PMID 21233418]; ethyl methanesulfonate [PMID 23649840]; malathion [PMID 37047231].
ST8SIA4 is affected by mercury dibromide [PMID 26272509, 27188386]; methyl methanesulfonate [PMID 23649840]; methylmercury chloride [PMID 23179753, 27188386]; nickel atom [PMID 23195993, 25583101]; niclosamide [PMID 36318118]; ozone [PMID 26035830]; permethrin [PMID 37047231]; phenylmercury acetate [PMID 26272509, 27188386]; titanium dioxide [PMID 27760801, 34973136]; trichostatin A [PMID 24935251]; triclosan [PMID 30510588]; valproic acid [PMID 23179753, 24383497, 25979313, 26272509, 27188386, 28001369 and 1 more]; vorinostat [PMID 27188386].
ST8SIA4 is in a complex with G3BP1.